Pathway figure: Biosynthetic pathway of tryptophan from glucose and the metabolic engineering strategies used in this study
Paper: Engineering Escherichia coli to improve tryptophan production via genetic manipulation of precursor and cofactor pathways. Zhu Li, et al. Synth Syst Biotechnol. 2020 Sep;5(3):200-205. PMC7334480, F1

Caption: Biosynthetic pathway of tryptophan from glucose and the metabolic engineering strategies used in this study. Abbreviations: pgi, glucose-6-phosphate isomerase; zwf, glucose-6-phosphate 1-dehydrogenase; pgl, 6-phosphogluconolactonase; tktA, transketolase I; gnd: 6-phosphogluconate dehydrogenase; rpiA, ribose-5-phosphate isomerase A; prs, ribose-phosphate diphosphokinase; aroF, aroG and aroH: 3-deoxy-7-phosphoheptulonate synthase; pykAF: pyruvate kinases I and II; ppsA, PEP synthetase; serA, phosphoglycerate dehydrogenase; serC, phosphoserine/phosphohydroxythreonine aminotransferase; serB, phosphoserine phosphatase; icd, isocitrate dehydrogenase; gdhA, glutamate dehydrogenase; glnA; glutamine synthetase; sthA, soluble pyridine nucleotide transhydrogenase; pntAB, pyridine nucleotide transhydrogenase; thrA, fused aspartate kinase/homoserine dehydrogenase 1; trpD and trpE, anthranilate synthase; trpC, fused indole-3-glycerol phosphate synthase/phosphoribosyl anthranilate isomerase; trpB, tryptophan synthase subunit beta; trpA, tryptophan synthase subunit alpha. G6P, glucose-6-phosphate; F6P, fructose-6-phosphate; 6PGNL, 6-phosphoglucono-lactone, G3P, glyceraldehyde-3-phosphate; 3 PG, glycerate-3-phosphate; 3-PYR, 3-phosphonooxypruvate; PEP, phosphoenolpyruvate; Xu5P, xylulose-5-phosphat;E4P, erythrose-4-phosphate; Ru5P, ribulose-5-phosphate; R5P, ribose-5-phosphate; PRPP, phosphoribosyl pyrophosphate; PYR, pyruvate; ICI, isocitrate; α-ket; α-ketoglutarate; Glu, glutamate; Gln, glutamine; 3-P-Ser, 3-phosphoserine; Ser, serine; DHAP, 3-deoxy-d-arabinoheptulosonate-7-phosphate; CHR, chorismate; ANTN, anthranilate; PRA, N-(5′-phosphoribosyl)-anthranilate; Trp, tryptophan. Overexpressed genes are marked in red, expressed heterologous genes are marked in blue and mutated genes are marked in green. RBS: ribosome bind site, whose sequence is AAGGAGATATA. PJ23119: J23119 promoter (http://parts.igem.org/Part:BBa_J23119), whose sequence is TTGACAGCTAGCTCAGTCCTAGGTATAATGCTAGC.
